3Glc-Protopanaxadiol-ginsenosides (cpd36717) in ModelSEED biochemistry

formula C36H61O8R, charge 0; SMILES *OC(C)(CCC=C(C)C)[C@H]1CC[C@]2(C)[C@@H]1[C@H](O)C[C@@H]1[C@@]3(C)CC[C@H](O[C@@H]4O[C@H](CO)[C@@H](O)[C@H](O)[C@H]4O)C(C)(C)[C@@H]3CC[C@]12C

Synonyms: a protopanaxadiol-type ginsenoside with one glucosyl residue at position 3

MetaCyc 3Glc-Protopanaxadiol-ginsenosides

Formed in:
- H2O + 3GlcGlc-Protopanaxadiol-ginsenosides <=> D-Glucose + 3Glc-Protopanaxadiol-ginsenosides (rxn44100)
Consumed in:
- H2O + 3Glc-Protopanaxadiol-ginsenosides <=> D-Glucose + Protopanaxadiol-type-3OH-ginsenosides (rxn45830)